ZFC3H1 (zinc finger, C3H1-type containing)
Signalling relations curated in SPIKE. Organism: Homo sapiens.

Upstream: ATM regulates (effect not stated) ZFC3H1 by phosphorylation [Matsuoka 2007, PMID 17525332]
Interacts with: NINL (Y2H) [PMID 16189514]; CCDC85B (Y2H) [PMID 16189514]